A KEGG ortholog group

[Pathways]
  Chemokine signaling pathway (map04062)
  NOD-like receptor signaling pathway (map04621)
  RIG-I-like receptor signaling pathway (map04622)
  Cytosolic DNA-sensing pathway (map04623)
  Th1 and Th2 cell differentiation (map04658)
  Th17 cell differentiation (map04659)
  T cell receptor signaling pathway (map04660)
  B cell receptor signaling pathway (map04662)
  Neurotrophin signaling pathway (map04722)
  Adipocytokine signaling pathway (map04920)
  Pathogenic Escherichia coli infection (map05130)
  Shigellosis (map05131)
  Leishmaniasis (map05140)
  Toxoplasmosis (map05145)
  Measles (map05162)
  Influenza A (map05164)
  Epstein-Barr virus infection (map05169)
  Coronavirus disease - COVID-19 (map05171)
  PD-L1 expression and PD-1 checkpoint pathway in cancer (map05235)

[Functional classification]
  KEGG Orthology (KO) > Brite Hierarchies > Protein families: genetic information processing > Transcription factors
  Transcription factors > Eukaryotic type > beta-Scaffold factors with minor groove contacts > RHR (Rel homology region) Ankyrin only

The ortholog described above: NF-kappa-B inhibitor beta
KEGG ortholog K02581
Symbol: NFKBIB

[Genes in model organisms]
  Homo sapiens (human): NFKBIB
  Mus musculus (house mouse): Nfkbib
  Rattus norvegicus (rat): Nfkbib

[Cross-references]
  GO: 0051059

[References]
  Thompson JE et al. I kappa B-beta regulates the persistent response in a biphasic activation of NF-kappa B. Cell 80:573-82 (1995) PMID:7867065
